One subsystem of iSFV_1184, a genome-scale metabolic model of Shigella flexneri 5 str. 8401: 16 reactions and 15 genes.

- (R)-2,3-Dihydroxy-3-methylbutanoate → 3-Methyl-2-oxobutanoate + H2O in the cytosol. Dihydroxy-acid dehydratase (2,3-dihydroxy-3-methylbutanoate) (EC 4.2.1.9), encoded by ilvD [SFV_3731]. Rhea 24810, 24811; KEGG R04441; MetaNetX MNXR97358.
- 3-Methyl-2-oxobutanoate + Acetyl-CoA + H2O → 3-Carboxy-3-hydroxy-4-methylpentanoate + Coenzyme A + H+ in the cytosol. 2-isopropylmalate synthase (EC 2.3.3.13), encoded by leuA [SFV_0066]. Rhea 21527, 21525; KEGG R01213; MetaNetX MNXR100879.
- 2-Isopropylmaleate + H2O ⇌ 3-Carboxy-3-hydroxy-4-methylpentanoate in the cytosol. 2-isopropylmalate hydratase (EC 4.2.1.33), encoded by leuD [SFV_0063] and leuC [SFV_0064]. Rhea 16293, 16295; KEGG R03968; MetaNetX MNXR100826.
- 2-Oxoglutarate + L-Valine ⇌ 3-Methyl-2-oxobutanoate + L-Glutamate in the cytosol. Valine transaminase (EC 2.6.1.42, 2.6.1.6), encoded by ilvE [SFV_3732]. Rhea 24813, 24816; KEGG R01214; MetaNetX MNXR96230.
- 3-Methyl-2-oxobutanoate + L-Alanine ⇌ Pyruvate + L-Valine in the cytosol. Valine-pyruvate aminotransferase (EC 2.6.1.66), encoded by avtA [SFV_3968]. Rhea 22915, 22914; KEGG R01215; MetaNetX MNXR105217.
- 2-Oxobutanoate + H+ + Pyruvate → (S)-2-Aceto-2-hydroxybutanoate + CO2 in the cytosol. 2-aceto-2-hydroxybutanoate synthase (EC 2.2.1.6), encoded by (ilvN [SFV_3839] and ilvB [SFV_3838]) or (ilvI [SFV_0068] and ilvH [SFV_0069]). Rhea 27657, 27655; KEGG R08648; MetaNetX MNXR95260.
- (S)-2-Aceto-2-hydroxybutanoate + H+ + Nicotinamide adenine dinucleotide phosphate - reduced ⇌ (R)-2,3-Dihydroxy-3-methylpentanoate + Nicotinamide adenine dinucleotide phosphate in the cytosol. Ketol-acid reductoisomerase (2-Acetolactate) (EC 1.1.1.86), encoded by ilvC [SFV_3729]. Rhea 13496, 13494; MetaNetX MNXR100902.
- (R)-2,3-Dihydroxy-3-methylpentanoate → (S)-3-Methyl-2-oxopentanoate + H2O in the cytosol. Dihydroxy-acid dehydratase (2,3-dihydroxy-3-methylpentanoate) (EC 4.2.1.9), encoded by ilvD [SFV_3731]. Rhea 27694, 27696; KEGG R05070; MetaNetX MNXR97359.
- 2-Oxoglutarate + L-Isoleucine ⇌ (S)-3-Methyl-2-oxopentanoate + L-Glutamate in the cytosol. Isoleucine transaminase (EC 2.6.1.42), encoded by ilvE [SFV_3732]. Rhea 24803, 24802; KEGG R02199; MetaNetX MNXR96228.
- 4-Methyl-2-oxopentanoate + L-Glutamate → 2-Oxoglutarate + L-Leucine in the cytosol. Leucine transaminase (irreversible) (EC 2.6.1.42, 2.6.1.6, 2.6.1.67), encoded by ilvE [SFV_3732] or tyrB [SFV_4159]. Rhea 18323, 18324; KEGG R01090; MetaNetX MNXR96229.
- H+ + 2 Pyruvate → (S)-2-Acetolactate + CO2 in the cytosol. Acetolactate synthase (EC 2.2.1.6), encoded by (ilvN [SFV_3839] and ilvB [SFV_3838]) or (ilvI [SFV_0068] and ilvH [SFV_0069]). Rhea 25252, 25251; KEGG R00226; MetaNetX MNXR95271.
- (R)-2,3-Dihydroxy-3-methylbutanoate + Nicotinamide adenine dinucleotide phosphate ⇌ (S)-2-Acetolactate + H+ + Nicotinamide adenine dinucleotide phosphate - reduced in the cytosol. Ketol-acid reductoisomerase (2,3-dihydroxy-3-methylbutanoate) (EC 1.1.1.86, 1.1.1.383), encoded by ilvC [SFV_3729]. Rhea 22070, 22068; KEGG R04439; MetaNetX MNXR97523.
- 3-Carboxy-2-hydroxy-4-methylpentanoate + Nicotinamide adenine dinucleotide → 3-Carboxy-4-methyl-2-oxopentanoate + H+ + Nicotinamide adenine dinucleotide - reduced in the cytosol. 3-isopropylmalate dehydrogenase (EC 1.1.1.85), encoded by leuB [SFV_0065]. Rhea 10894, 10893; KEGG R04426; MetaNetX MNXR100878.
- 3-Carboxy-4-methyl-2-oxopentanoate + H+ → 4-Methyl-2-oxopentanoate + CO2 in the cytosol. 2-Oxo-4-methyl-3-carboxypentanoate decarboxylation (EC 1.1.1.85), spontaneous (no gene). Rhea 25078, 25080; KEGG R01652; MetaNetX MNXR102180.
- 3-Carboxy-2-hydroxy-4-methylpentanoate ⇌ 2-Isopropylmaleate + H2O in the cytosol. 3-isopropylmalate dehydratase (EC 4.2.1.33), encoded by leuD [SFV_0063] and leuC [SFV_0064]. Rhea 10679, 10677; KEGG R04001; MetaNetX MNXR100827.
- L-Threonine → 2-Oxobutanoate + Ammonium in the cytosol. L-threonine deaminase (EC 4.3.1.19), encoded by tdcB [SFV_3158] or ilvA [SFV_3730]. Rhea 22108, 22111; KEGG R00996; MetaNetX MNXR104714.

Subsystem: Valine, Leucine, and Isoleucine Metabolism